Reaction: oxidized ferredoxin (CHEBI:17908) + pyruvate (CHEBI:15361) + coenzyme A(4-) (CHEBI:57287) => acetyl-CoA(4-) (CHEBI:57288) + carbon dioxide (CHEBI:16526) + reduced ferredoxin (CHEBI:17513) + hydron (CHEBI:15378)

Mechanism proposal 1 (rating 3 of 3): The catalytic mechanism of PDC for the most part follows the principles of catalytic mechanisms of other TPP-dependent enzymes: carbonyl addition of pyruvate to the reactive C2 atom of the cofactor thiazolium ring yields the intermediate 2-(2-lactyl)-TDP (LTDP). The subsequent release of carbon dioxide produces resonating carbanion/enamine forms of 2-(1-hydroxyethyl)-TDP (HETDP, also known as hydroxyethylidene-TPP). The resonating form is considered to be a central and highly reactive intermediate state in TPP-dependent enzymes acting on pyruvate. However, unlike most other TPP-dependent enzymes in which the intermediate is oxidized, the carbanion/enamine in PDC is protonated at the C2α position, yielding C2alpha-hydroxylethylthiamine diphosphate (HETDP) before the final release of acetaldehyde completes the reaction.
Step 1. Glu64 deprotonates the thiamine diphosphate cofactor, which initiates double bond rearrangement that results in the deprotonation of the N=CH-S group, activating the cofactor. The cofactor adopts the V configuration that brings the 4 imino group of the aminopyrimidine ring close to the C2 carbon of the thiazolium ring [PMID:16472741]. Hydrogen bonding of the carboxylate group from Glu64 to N1' of the aminopyrimidine ring increases the basic nature of the 4' position by generating the 4'-imino tautomer [PMID:11752578]. Binding of the substrate triggers the proton transfers [PMID10048931]. The mechanism shown here is supported by crystallographic studies [PMID:16472741].
Step 2. The carbanion of thiamine diphosphate initiates a nucleophilic attack on the carbonyl carbon of pyruvate in an addition reaction that results in the cofactor undergoing double bond rearrangement that results in the deprotonation of Glu64.
Step 3. The covalently bound pyruvate undergoes decarboxylation, resulting in double bond rearrangement, a single electron being transferred to ferredoxin via three iron-sulfur clusters and the formation of a one-electron bond between the cofactor and the formyl group. The carbon dioxide reaction product remains tightly bound in the active site, consistent with the reversibility of the reaction [PMID:16472741]. The C2alpha-C2 bond between the acetyl and thiazole moieties is a one-electron unusually long bond PMID:11752578,PMID:16472741] and thus incompatible with enamine formation as postulated for a standard pyruvate decarboxylation cycle [PMID:16472741]. The generated intermediate shown here is supported by crystallographic studies [PMID:16472741].
Step 4. The C-C one electron bond between the cofator and the formyl group fragments.
Step 5. Water deprotonates CoA, which initiates a single electron transfer to ferredoxin through three iron-sulfur clusters.
Step 6. The CoA thiyl and the acetyl radicals undergo colligation.
Step 7. The cofactor is regenerated through the nitrogen donating its lone pair into the ring to satisfy the electron deficient carbon.
Chemical components: assisted tautomerisation (not keto-enol), unimolecular elimination by the conjugate base, tautomerisation (not keto-enol), intermediate collapse, decarboxylation, intermediate terminated, inferred reaction step, radical formation, cofactor used, intermediate formation, proton transfer, bimolecular nucleophilic addition, colligation, native state of cofactor regenerated, overall product formed, hydride transfer, redox reaction, homolysis, electron relay, overall reactant used, native state of enzyme regenerated
References: (PMID:10048931); (PMID:11752578); (PMID:16472741); (PMID:24970182); (PMID:22178227); (PMID:16752902); (PMID:7612653)

Catalytic residues:
- Asn996 (Asn996 in PDB 2c3m chain A, CATH 3.40.50.970): electrostatic stabiliser, hydrogen bond donor
- Thr31 (Thr31 in PDB 2c3m chain A, CATH 3.40.50.970): electrostatic stabiliser, hydrogen bond donor
- Glu64 (Glu64 in PDB 2c3m chain A, CATH 3.40.50.970): hydrogen bond acceptor, hydrogen bond donor, proton acceptor, proton donor
- Arg114 (Arg114 in PDB 2c3m chain A, CATH 3.40.50.970): electrostatic stabiliser, hydrogen bond donor

The enzyme is pyruvate:ferredoxin oxidoreducatse (EC 1.2.7.1), M-CSA entry 119. Reference protein: por (P94692) of Desulfocurvibacter africanus (Desulfovibrio africanus).
Pyruvate:ferrodoxin/flavodoxin reductases (PFORs) catalyse the oxidative decarboxylation of pyruvate to acetyl-CoA in anaerobic organisms. PFORs can occur in both obligately and facultatively anaerobic bacteria and also some eukaryotic microorganisms. PFORs are single-chain enzymes containing a thiamin pyrophosphate cofactor for the cleavage of carbon-carbon bonds next to a carbonyl group, and iron-sulphur clusters for electron transfer. Ferredoxin I and ferredoxin II, which are single 4Fe-4S cluster ferredoxins are the most effective electron carriers for PFORs in Desulfovibrio africanus.
